Trifunctional Protein Deficiency (SMP0000545, PW000521)

Organism: Homo sapiens
Category: Metabolite Pathway / Disease

Description
Trifunctional protein deficiency is a condition caused by mutations in the genes HADHA and HADHB. The enzyme affected is required to metabolize long-chain fatty acids, which makes a patients ability to convert fats to energy very difficult. This is exacerbated by periods without food. The symptoms associated with this disorder differ depending on when they appear in a patient. In infancy, symptoms would include lethargy, hypoglycaemia and hypotonia. Infants are also at higher risk for sudden death and heart problems. Later onset trifunctional protein deficiency symptoms also include hypotonia, but also include breakdown of muscle tissue and peripheral neuropathy. Treatment includes a low-fat, high-carbohydrate diet and avoiding fasting, as this can induce symptoms of this condition.

Reactions and transport
1. Lauroyl-CoA + electron-transfer flavoprotein => Reduced electron-transfer flavoprotein + (2E)-Tetradecenoyl-CoA; catalysed by Long-chain specific acyl-CoA dehydrogenase, mitochondrial (ACADL), Medium-chain specific acyl-CoA dehydrogenase, mitochondrial (ACADM); EC 1.3.8.7; in Mitochondrial Matrix
2. 3-Hydroxydodecanoyl-CoA => Water + (2E)-Tetradecenoyl-CoA; catalysed by Enoyl-CoA hydratase, mitochondrial (ECHS1); EC 4.2.1.17; in Mitochondrial Matrix
3. 3-Hydroxydodecanoyl-CoA + NAD <=> 3-Oxododecanoyl-CoA + NADH + Hydrogen Ion; catalysed by Trifunctional enzyme, mitochondrial (HADHA, HADHB); in Mitochondrial Matrix
4. Acetyl-CoA + Decanoyl-CoA => Coenzyme A + 3-Oxododecanoyl-CoA; catalysed by Acetyl-CoA acyltransferase (ACAA2); EC 2.3.1.16; in Mitochondrial Matrix
5. NAD + 3-Hydroxydecanoyl-CoA <=> 3-Oxodecanoyl-CoA + NADH + Hydrogen Ion; catalysed by Trifunctional enzyme, mitochondrial (HADHA, HADHB); in Mitochondrial Matrix
6. 3-Hydroxydecanoyl-CoA <=> (2E)-Decenoyl-CoA + Water; catalysed by Enoyl-CoA hydratase, mitochondrial (ECHS1); EC 4.2.1.17; in Mitochondrial Matrix
7. Acetyl-CoA + Octanoyl-CoA <=> Coenzyme A + 3-Oxodecanoyl-CoA; catalysed by Acetyl-CoA acyltransferase (ACAA2); EC 2.3.1.16; in Mitochondrial Matrix
8. 3-Hydroxyoctanoyl-CoA + NAD <=> NADH + 3-Oxooctanoyl-CoA + Hydrogen Ion; catalysed by Trifunctional enzyme, mitochondrial (HADHA, HADHB); in Mitochondrial Matrix
9. 3-Hydroxyoctanoyl-CoA <=> Water + (2E)-Octenoyl-CoA; catalysed by Enoyl-CoA hydratase, mitochondrial (ECHS1); EC 4.2.1.17; in Mitochondrial Matrix
10. Acetyl-CoA + Hexanoyl-CoA <=> Coenzyme A + 3-Oxooctanoyl-CoA; catalysed by Acetyl-CoA acyltransferase (ACAA2); EC 2.3.1.16; in Mitochondrial Matrix
11. 3-Hydroxyhexadecanoyl-CoA <=> (2E)-Hexadecenoyl-CoA + Water; catalysed by Enoyl-CoA hydratase, mitochondrial (ECHS1); EC 4.2.1.17; in Mitochondrial Matrix
12. Acetyl-CoA + Tetradecanoyl-CoA <=> Coenzyme A + 3-Oxohexadecanoyl-CoA; catalysed by Acetyl-CoA acyltransferase (ACAA2); EC 2.3.1.16; in Mitochondrial Matrix
13. 3-Hydroxyhexadecanoyl-CoA + NAD <=> 3-Oxohexadecanoyl-CoA + NADH + Hydrogen Ion; catalysed by Trifunctional enzyme, mitochondrial (HADHA, HADHB); in Mitochondrial Matrix
14. 3-Hydroxytetradecanoyl-CoA <=> Water + (2E)-Tetradecenoyl-CoA; catalysed by Enoyl-CoA hydratase, mitochondrial (ECHS1); EC 4.2.1.17; in Mitochondrial Matrix
15. Lauroyl-CoA + Acetyl-CoA => 3-Oxotetradecanoyl-CoA + Coenzyme A; catalysed by Acetyl-CoA acyltransferase (ACAA2); EC 2.3.1.16; in Mitochondrial Matrix
16. 3-Hydroxytetradecanoyl-CoA + NAD <=> 3-Oxotetradecanoyl-CoA + NADH + Hydrogen Ion; catalysed by Trifunctional enzyme, mitochondrial (HADHA, HADHB); in Mitochondrial Matrix
17. Glutaryl-CoA => Crotonoyl-CoA + Carbon dioxide; catalysed by Glutaryl-CoA dehydrogenase, mitochondrial (GCDH); EC 1.3.8.6; in Mitochondrial Matrix
18. Octanoyl-CoA + electron-transfer flavoprotein => Reduced electron-transfer flavoprotein + (2E)-Octenoyl-CoA; catalysed by Long-chain specific acyl-CoA dehydrogenase, mitochondrial (ACADL); EC 1.3.8.8; in Mitochondrial Matrix
19. Hexanoyl-CoA + electron-transfer flavoprotein => Reduced electron-transfer flavoprotein + (2E)-Hexenoyl-CoA; catalysed by Short/branched chain specific acyl-CoA dehydrogenase, mitochondrial (ACADSB), Short-chain specific acyl-CoA dehydrogenase, mitochondrial (ACADS), Long-chain specific acyl-CoA dehydrogenase, mitochondrial (ACADL), Medium-chain specific acyl-CoA dehydrogenase, mitochondrial (ACADM); EC 1.3.8.8; in Mitochondrial Matrix
20. electron-transfer flavoprotein + Decanoyl-CoA => (2E)-Decenoyl-CoA + Reduced electron-transfer flavoprotein; in Mitochondrial Matrix
21. Tetradecanoyl-CoA + electron-transfer flavoprotein => Reduced electron-transfer flavoprotein + (2E)-Tetradecenoyl-CoA; catalysed by Long-chain specific acyl-CoA dehydrogenase, mitochondrial (ACADL); EC 1.3.8.8; in Mitochondrial Matrix
22. Coenzyme A + Palmitic acid + Adenosine triphosphate => Adenosine monophosphate + Palmityl-CoA + Pyrophosphate; catalysed by Long-chain-fatty-acid--CoA ligase 1 (ACSL1); EC 6.2.1.3; in Mitochondrial Outer Membrane
23. electron-transfer flavoprotein [Mitochondrial Inner Membrane] + Palmityl-CoA [Mitochondrial Inner Membrane] => (2E)-Hexadecenoyl-CoA [Mitochondrial Matrix] + Reduced electron-transfer flavoprotein [Mitochondrial Matrix]; catalysed by Medium-chain specific acyl-CoA dehydrogenase, mitochondrial (ACADM) in Mitochondrial Matrix, Very long-chain specific acyl-CoA dehydrogenase, mitochondrial (ACADVL) in Mitochondrial Inner Membrane; EC 1.3.8.9
24. L-Carnitine + Palmityl-CoA <=> L-Palmitoylcarnitine + Coenzyme A; catalysed by Carnitine O-palmitoyltransferase 2, mitochondrial (CPT2), Carnitine O-palmitoyltransferase 1 (CPT1A) in Mitochondrial Outer Membrane; EC 2.3.1.21; in Mitochondrial Inner Membrane
25. Transport: L-Palmitoylcarnitine [Cytoplasm] => L-Palmitoylcarnitine [Mitochondrial Matrix]
26. 3-Hydroxybutyryl-CoA + NAD <=> Acetoacetyl-CoA + NADH + Hydrogen Ion; catalysed by Trifunctional enzyme, mitochondrial (HADHA, HADHB); in Mitochondrial Matrix
27. 3-Hydroxyhexanoyl-CoA <=> Water + (2E)-Hexenoyl-CoA; catalysed by Enoyl-CoA hydratase, mitochondrial (ECHS1); EC 4.2.1.17; in Mitochondrial Matrix
28. Acetyl-CoA + Butyryl-CoA => 3-Oxohexanoyl-CoA + Coenzyme A; catalysed by Acetyl-CoA acyltransferase (ACAA2); EC 2.3.1.16; in Mitochondrial Matrix
29. 3-Hydroxyhexanoyl-CoA + NAD <=> 3-Oxohexanoyl-CoA + NADH + Hydrogen Ion; catalysed by Trifunctional enzyme, mitochondrial (HADHA, HADHB); in Mitochondrial Matrix
30. electron-transfer flavoprotein + Butyryl-CoA <=> Crotonoyl-CoA + Reduced electron-transfer flavoprotein; catalysed by Medium-chain specific acyl-CoA dehydrogenase, mitochondrial (ACADM), Long-chain specific acyl-CoA dehydrogenase, mitochondrial (ACADL), Short/branched chain specific acyl-CoA dehydrogenase, mitochondrial (ACADSB); EC 1.3.8.8; in Mitochondrial Matrix
31. 3-Hydroxybutyryl-CoA <=> Crotonoyl-CoA + Water; catalysed by Enoyl-CoA hydratase, mitochondrial (ECHS1); EC 4.2.1.17; in Mitochondrial Matrix
32. 2 Acetyl-CoA <=> Acetoacetyl-CoA + Coenzyme A; catalysed by Acetyl-CoA acetyltransferase, mitochondrial (ACAT1); EC 2.3.1.9; in Mitochondrial Matrix

Linked pathways
Glycerolipid Metabolism (SMP0000039) via Palmitic acid; Fatty Acid Elongation in Mitochondria (SMP0000054) via Palmitic acid; Phospholipid Biosynthesis (SMP0000025) via Palmitic acid

Proteins
Trifunctional enzyme subunit alpha, mitochondrial (HADHA, P40939); Enoyl-CoA hydratase, mitochondrial (ECHS1, P30084); Medium-chain specific acyl-CoA dehydrogenase, mitochondrial (ACADM, P11310); Short-chain specific acyl-CoA dehydrogenase, mitochondrial (ACADS, P16219); 3-ketoacyl-CoA thiolase, mitochondrial (ACAA2, P42765); Acetyl-CoA acetyltransferase, mitochondrial (ACAT1, P24752); Carnitine O-palmitoyltransferase 1, liver isoform (CPT1A, P50416); Carnitine O-palmitoyltransferase 2, mitochondrial (CPT2, P23786); Long-chain-fatty-acid--CoA ligase 1 (ACSL1, P33121); Short/branched chain specific acyl-CoA dehydrogenase, mitochondrial (ACADSB, P45954); Trifunctional enzyme subunit beta, mitochondrial (HADHB, P55084); Very long-chain specific acyl-CoA dehydrogenase, mitochondrial (ACADVL, P49748); Glutaryl-CoA dehydrogenase, mitochondrial (GCDH, Q92947); Long-chain specific acyl-CoA dehydrogenase, mitochondrial (ACADL, P28330)

Metabolites
(2E)-Decenoyl-CoA; (2E)-Hexadecenoyl-CoA; (2E)-Hexenoyl-CoA; (2E)-Octenoyl-CoA; (2E)-Tetradecenoyl-CoA; 3-Hydroxybutyryl-CoA; 3-Hydroxydecanoyl-CoA; 3-Hydroxydodecanoyl-CoA; 3-Hydroxyhexadecanoyl-CoA; 3-Hydroxyhexanoyl-CoA; 3-Hydroxyoctanoyl-CoA; 3-Hydroxytetradecanoyl-CoA; 3-Oxodecanoyl-CoA; 3-Oxododecanoyl-CoA; 3-Oxohexadecanoyl-CoA; 3-Oxohexanoyl-CoA; 3-Oxooctanoyl-CoA; 3-Oxotetradecanoyl-CoA; Acetoacetyl-CoA; Acetyl-CoA; Adenosine monophosphate; Adenosine triphosphate; Butyryl-CoA; Carbon dioxide; Coenzyme A; Crotonoyl-CoA; Decanoyl-CoA; Glutaryl-CoA; Hexanoyl-CoA; Hydrogen Ion; L-Carnitine; L-Palmitoylcarnitine; Lauroyl-CoA; NAD; NADH; Octanoyl-CoA; Palmitic acid; Palmityl-CoA; Pyrophosphate; Reduced electron-transfer flavoprotein; Tetradecanoyl-CoA; Water; electron-transfer flavoprotein

References
PMID 1445348, PMID 19047759, PMID 9600456, PMID 1988962, PMID 1961767, PMID 9073515, PMID 25125611, PMID 26000322, PMID 8135828, PMID 7918661, PMID 14702039, PMID 9259266